# References for The Cyclin M Mg2+ Exporter (CNNM) Family (TC 1.A.112)

Brandao K., Deason-Towne F., Perraud AL. and Schmitz C. (2013). The role of Mg2+ in immune cells. Immunol Res. 55(1-3):261-9.
Gibson, M.M., Bagga, D.A., Miller, C.G., and Maguire, M.E. (1991). Magnesium transport in Salmonella typhimurium: the influence of new mutations conferring Co2+ resistance on the CorA Mg2+ transport system. Mol Microbiol. 5: 2753-2762.
Quamme GA. (2010). Molecular identification of ancient and modern mammalian magnesium transporters. Am J Physiol Cell Physiol. 298(3):C407-29.
Arjona, F.J. and J.H.F. de Baaij. (2018). CrossTalk opposing view: CNNM proteins are not Na /Mg exchangers but Mg transport regulators playing a central role in transepithelial Mg (re)absorption. J. Physiol. 596: 747-750.
Armitano, J., P. Redder, V.A. Guimarães, and P. Linder. (2016). An Essential Factor for High Mg Tolerance of. Front Microbiol 7: 1888.
Chen, Y.S. and K. Gehring. (2023). New insights into the structure and function of CNNM proteins. FEBS J. 290: 5475-5495.
Chen, Y.S., G. Kozlov, B.E. Moeller, A. Rohaim, R. Fakih, B. Roux, J.E. Burke, and K. Gehring. (2021). Crystal structure of an archaeal CorB magnesium transporter. Nat Commun 12: 4028.
Chen, Y.S., G. Kozlov, R. Fakih, Y. Funato, H. Miki, and K. Gehring. (2018). The cyclic nucleotide-binding homology domain of the integral membrane protein CNNM mediates dimerization and is required for Mg efflux activity. J. Biol. Chem. 293: 19998-20007.
Chua, M.D., C.H. Liou, A.C. Bogdan, H.T. Law, K.M. Yeh, J.C. Lin, L.K. Siu, and J.A. Guttman. (2019). Klebsiella pneumoniae disassembles host microtubules in lung epithelial cells. Cell Microbiol 21: e12977.
Corral-Rodriguez MA., Stuiver M., Abascal-Palacios G., Diercks T., Oyenarte I., Ereno-Orbea J., de Opakua AI., Blanco FJ., Encinar JA., Spiwok V., Terashima H., Accardi A., Muller D. and Martinez-Cruz LA. (2014). Nucleotide binding triggers a conformational change of the CBS module of the magnesium transporter CNNM2 from a twisted towards a flat structure. Biochem J. 464(1):23-34.
de Baaij, J.H., M. Stuiver, I.C. Meij, S. Lainez, K. Kopplin, H. Venselaar, D. Müller, R.J. Bindels, and J.G. Hoenderop. (2012). Membrane topology and intracellular processing of cyclin M2 (CNNM2). J. Biol. Chem. 287: 13644-13655.
Franken, G.A.C., M.A. Huynen, L.A. Martínez-Cruz, R.J.M. Bindels, and J.H.F. de Baaij. (2022). Structural and functional comparison of magnesium transporters throughout evolution. Cell Mol Life Sci 79: 418.
Funato, Y., D. Yamazaki, and H. Miki. (2017). Renal function of cyclin M2 Mg2+ transporter maintains blood pressure. J Hypertens 35: 585-592.
Funato, Y., K. Furutani, Y. Kurachi, and H. Miki. (2018). CrossTalk proposal: CNNM proteins are Na /Mg exchangers playing a central role in transepithelial Mg (re)absorption. J. Physiol. 596: 743-746.
Funato, Y., K. Furutani, Y. Kurachi, and H. Miki. (2018). Rebuttal from Yosuke Funato, Kazuharu Furutani, Yoshihisa Kurachi and Hiroaki Miki. J. Physiol. 596: 751.
Giménez-Mascarell, P., I. Oyenarte, S. Hardy, T. Breiderhoff, M. Stuiver, E. Kostantin, T. Diercks, A.L. Pey, J. Ereño-Orbea, M.L. Martínez-Chantar, R. Khalaf-Nazzal, F. Claverie-Martin, D. Müller, M.L. Tremblay, and L.A. Martínez-Cruz. (2017). Structural Basis of the Oncogenic Interaction of Phosphatase PRL-1 with the Magnesium Transporter CNNM2. J. Biol. Chem. 292: 786-801.
Gómez-García, I., M. Stuiver, J. Ereño, I. Oyenarte, M.A. Corral-Rodríguez, D. Müller, and L.A. Martínez-Cruz. (2012). Purification, crystallization and preliminary crystallographic analysis of the CBS-domain pair of cyclin M2 (CNNM2). Acta Crystallogr Sect F Struct Biol Cryst Commun 68: 1198-1203.
Goytain, A., and G.A. Quamme. (2005). Functional characterization of ACDP2 (ancient conserved domain protein), a divalent metal transporter. Physiol Genomics. 22: 382-389.
Gulerez, I., Y. Funato, H. Wu, M. Yang, G. Kozlov, H. Miki, and K. Gehring. (2016). Phosphocysteine in the PRL-CNNM pathway mediates magnesium homeostasis. EMBO Rep 17: 1890-1900.
Hirata, Y., Y. Funato, and H. Miki. (2014). Basolateral sorting of the Mg²⁺ transporter CNNM4 requires interaction with AP-1A and AP-1B. Biochem. Biophys. Res. Commun. 455: 184-189.
Hirata, Y., Y. Funato, Y. Takano, and H. Miki. (2014). Mg2+-dependent interactions of ATP with the cystathionine-β-synthase (CBS) domains of a magnesium transporter. J. Biol. Chem. 289: 14731-14739.
Huang, Y., K. Mu, X. Teng, Y. Zhao, Y. Funato, H. Miki, W. Zhu, Z. Xu, and M. Hattori. (2021). Identification and mechanistic analysis of an inhibitor of the CorC Mg transporter. iScience 24: 102370.
Ishii, T., Y. Funato, O. Hashizume, D. Yamazaki, Y. Hirata, K. Nishiwaki, N. Kono, H. Arai, and H. Miki. (2016). Mg2+ Extrusion from Intestinal Epithelia by CNNM Proteins Is Essential for Gonadogenesis via AMPK-TORC1 Signaling in Caenorhabditis elegans. PLoS Genet 12: e1006276.
Islam, Z., N. Hayashi, H. Inoue, T. Umezawa, Y. Kimura, H. Doi, M.F. Romero, S. Hirose, and A. Kato. (2014). Identification and lateral membrane localization of cyclin M3, likely to be involved in renal Mg2+ handling in seawater fish. Am. J. Physiol. Regul Integr Comp Physiol 307: R525-537.
Iwadate, Y., R. Ramezanifard, Y.A. Golubeva, L.A. Fenlon, and J.M. Slauch. (2021). PaeA (YtfL) protects from cadaverine and putrescine stress in Salmonella Typhimurium and E. coli. Mol. Microbiol. 115: 1379-1394.
Jolly, J.T. and J.S. Blackburn. (2025). The PACT Network: PRL, ARL, CNNM, and TRPM Proteins in Magnesium Transport and Disease. Int J Mol Sci 26:.
Lazarou, T.S., H. Dehghan Harati, L.K. Mahal, and D. Buccella. (2025). microRNAs Regulate Cellular Magnesium by Tuning Expression of the Plasma Membrane Protein CNNM4. ACS Chem Biol. [Epub: Ahead of Print]
Mercado-Gómez, M., N. Goikoetxea-Usandizaga, A.E. Giné, M.A. Merlos Rodrigo, M.B. Afonso, M. Azkargorta, L.E. Zapata-Pavas, C.M. Rejano-Gordillo, M.R. Romero, I. Mendizabal, P.M. Rodrigues, H. Wu, R. Rodríguez-Agudo, M. Serrano-Maciá, P. Olaizola, J.A. Barrenechea-Barrenechea, I. González Recio, M. G Fernandez-Barrena, D. Overi, E. Gaudio, U. Schaeper, S. Garcia-Longarte, M. Yáñez-Bartolomé, P. Peña-SanFelix, C. Gil-Pitarch, A. Lapitz, H. Michalkova, Z. Heger, C. Conter, R.I.R. Macias, A. Carracedo, J. Bañales, V. Moreno, A. Lamarca, R. Singh, T.C. Delgado, L.A. Martínez-Cruz, F. Elortza, M.A. Avila, C. Martín, T.V. Tian, T. Macarulla, D. Buccella, F.J. Cubero, D.F. Calvisi, G. Carpino, J.J.G. Marin, C.M.P. Rodrigues, and M.L. Martinez-Chantar. (2025). Role of CNNM4 in the progression of cholangiocarcinoma: implications for ferroptosis and therapeutic potential. Gut. [Epub: Ahead of Print]
Sałamaszyńska-Guz, A. and D. Klimuszko. (2008). Functional analysis of the Campylobacter jejuni cj0183 and cj0588 genes. Curr. Microbiol. 56: 592-596.
Schäffers, O.J.M., J.G.J. Hoenderop, R.J.M. Bindels, and J.H.F. de Baaij. (2018). The rise and fall of novel renal magnesium transporters. Am. J. Physiol. Renal Physiol 314: F1027-F1033.
Simonin A. and Fuster D. (2010). Nedd4-1 and beta-arrestin-1 are key regulators of Na+/H+ exchanger 1 ubiquitylation, endocytosis, and function. J Biol Chem. 285(49):38293-303.
ter Huurne, A.A., Muir, S., van Houten, M., van der Zeijst, B.A., Gaastra, W., and Kusters, J.G. (1994). Characterization of three putative Serpulina hyodysenteriae hemolysins. Microb Pathog. 16: 269-282.
Turner, M.S. and J.D. Helmann. (2000). Mutations in multidrug efflux homologs, sugar isomerases, and antimicrobial biosynthesis genes differentially elevate activity of the σX and σW factors in Bacillus subtilis. J. Bacteriol. 182: 5202-5210.
Ulens, C. (2018). Structure of a transporter domain emerges. J. Biol. Chem. 293: 20008-20009.